Cytarabine
Simiiformes sp., Comparative Toxicogenomics Database, MeSH D003561

Cytarabine results in increased activity of protein:
- CASP3 (PMID 12781215)

Cytarabine results in increased expression of protein:
- TP53 (PMID 12781215)

Effects on cell and tissue processes:
- Cytarabine results in increased apoptotic process, in Tumor Cells, Cultured (PMID 12781215)
